MNXR156617: EX M01966

Reaction: alpha-D-glucose 1,6-bisphosphate [side 1] = alpha-D-glucose 1,6-bisphosphate [side 2]
Mass and charge balanced. Transport between compartments.
Compounds:
- alpha-D-glucose 1,6-bisphosphate (MNXM1102141; chebi:58392), C6H10O12P2, charge -4, SMILES O=P([O-])([O-])OC[C@H]1O[C@H](OP(=O)([O-])[O-])[C@H](O)[C@@H](O)[C@@H]1O

The same reaction in each source database:
- BiGG EX_M01966_e (EX M01966): D-Glucose 1,6-Bisphosphate [model boundary] = D-Glucose 1,6-Bisphosphate [extracellular]
- BiGG HMR_9187 (HMR 9187): D-Glucose 1,6-Bisphosphate [extracellular] = D-Glucose 1,6-Bisphosphate [cytosol]
